A biochemical reaction

[Equation]
Urea + 2 H2O <=> HCO3- + 2 Ammonia

[Compounds]
* H2O (C00001, H2O)
* Ammonia (C00014, NH3)
* Urea (C00086, CH4N2O)
* HCO3- (C00288, HCO3)

[Substrate-product pairs]
* Ammonia / Urea (RC02798)

[Pathways]
* Arginine biosynthesis (map00220)
* Purine metabolism (map00230)
* Atrazine degradation (map00791)
* Metabolic pathways (map01100)
* Microbial metabolism in diverse environments (map01120)

This reaction is urea amidohydrolase.
KEGG reaction R13420

[Enzymes]
* urease (EC 3.5.1.5)

[Orthologs]
* urease (URE, K01427): Arabidopsis URE
* urease subunit alpha (ureC, K01428)
* urease subunit beta (ureB, K01429)
* urease subunit gamma (ureA, K01430)
* urease subunit gamma/beta (ureAB, K14048)

[Comment]
* two-step reaction (see R13421+R12185)
